SynGO synapse annotation of Fcho2
GO-CAM causal activity model. Organism: Rattus norvegicus.
Rationale: Figure 2a, S6: Pulldowns with GST-FCHO2 in rat brain lysate identified known Clathrin Coated Pit (CCP) proteins eps15, eps15R and intersectin 1&2 as main interaction partners. Figure S4: overexpression of FCHO2 in DIV4 rat hippocampal neurons showed co-localization with clathrin at distinct neurite puncta (S4b, low resolution). Clathrin signals within neuronal cell bodies (endosomes, pericentriolar area) remained in FCHo1+2 RNAi (knockdown) neurons, but not the puncta on neurites (S4c). Furthermore, SYT1 surface expression was increased (S4d) and SYP fluorescence was decreased following induced exocytosis (S4e) upon FCHo1+2 knockdown, indicating a decrease of CME and SV recycling. From supplementary discussion: "FCHo proteins nucleate clathrin in 4 DIV (days in vitro) hippocampal neurons and are required for normal synaptic vesicle markers recycling. Given the expression of FCHo1/2 in the brain, we depleted FCHo proteins in 4 DIV cultured hippocampal neurons and found that clathrin puncta on neurites were decreased (fig. S4B-C). Inhibition of clathrin-mediated endocytosis induces surface accumulation of synaptic vesicle markers, like synaptotagmin-1, which fail to recycle following exocytosis (S17). Upon FCHo1+2 RNAi, we observed a concomitant accumulation of the endogenous synaptotagmin-1 on the plasma membrane as detected by a monoclonal antibody against a luminal epitope of synaptotagmin that will be exposed on vesicle collapse (fig. S4D). To follow the kinetics of synaptic vesicle marker endocytosis, we used the SypHy reporter (pH-sensitive pHluorin fused to an intracellular loop of the synaptic vesicle protein, synaptophysin), which has been shown to be internalized by clathrin-mediated endocytosis (S7). After depolarization, increased SypHy signals (the result of synaptic vesicles exocytosis) progressively decreased back to resting levels in control cells but remained elevated for longer in FCHo1+2 RNAi treated neurons, as a consequence of a reduction in endocytosis (fig. S4E). We concluded that FCHo1/2 proteins are nucleators of clathrin-mediated endocytosis in 4 DIV hippocampal neurons and are required for normal synaptic vesicle markers recycling.". Experimental description: Figure 2a: "Pull down with GST-FCHo2-μHD and rat brain lysate"

Annotated activities:
1. activity of Fcho2 [PMID 20448150]
   part of: synaptic vesicle endocytosis (occurs in hippocampal formation) [PMID 20448150]

Gene products: Fcho2